A compound

[Properties]
* Formula: C22H36N7O17P3S
* Exact mass: 795.1101
* Mol weight: 795.55

[Reactions]
* this compound + H2O <=> CoA + Formate (R00521, EC 3.1.2.10)
* Oxalyl-CoA <=> this compound + CO2 (R01908, EC 4.1.1.8)
* this compound + Oxalate <=> Formate + Oxalyl-CoA (R07290, EC 2.8.3.16)
* 2-Hydroxy-3-methyl-fatty-acyl-CoA <=> 2-Methyl-branched fatty aldehyde + this compound (R12799, EC 4.1.2.63)
* (2R)-2-Hydroxy-long-chain fatty acyl-CoA <=> Long-chain fatty aldehyde + this compound (R12800, EC 4.1.2.63)

[Pathways]
* Glyoxylate and dicarboxylate metabolism (map00630)
* Metabolic pathways (map01100)

This compound is Formyl-CoA.
KEGG compound C00798

[Cross-references]
* PubChem: 4056
* ChEBI: 15522
* PDB-CCD: FYN[PDBj]
* J-GLOBAL: J838.103H
